pelargonic acid
Homo sapiens, Comparative Toxicogenomics Database, MeSH C008776

Pelargonic acid results in increased expression of protein:
- CD86 (PMID 19665512)

Pelargonic acid results in increased activity of protein:
- PPARA (PMID 23391484)

Interactions in context:
- pelargonic acid inhibits the reaction [ADH5 protein results in increased reduction of S-Nitrosoglutathione] (PMID 19428350)
- GNA15 protein results in increased susceptibility to pelargonic acid (PMID 15598656)
- [GNA15 protein results in increased susceptibility to pelargonic acid] which results in increased activity of OR51A5 protein (PMID 15598656)

Effects on cell and tissue processes:
- [[GNA15 protein results in increased susceptibility to pelargonic acid] which results in increased activity of OR51A5 protein] which results in increased positive regulation of calcium ion import across plasma membrane, in HeLa Cells (PMID 15598656)
